L-tryptophan + O2 + H2O = indole-3-pyruvate + H2O2 + NH4(+)
Rhea reaction RHEA:61244

Participants:
- L-tryptophan [L-tryptophan zwitterion]: CHEBI:57912; formula C11H12N2O2, charge 0; SMILES [NH3+][C@@H](Cc1c[nH]c2ccccc12)C(=O)[O-]
- O2 [dioxygen]: CHEBI:15379; formula O2, charge 0; SMILES O=O
- H2O [water]: CHEBI:15377; formula H2O, charge 0; SMILES O
- indole-3-pyruvate [3-(indol-3-yl)pyruvate]: CHEBI:17640; formula C11H8NO3, charge -1; SMILES O=C([O-])C(=O)Cc1c[nH]c2ccccc12
- H2O2 [hydrogen peroxide]: CHEBI:16240; formula H2O2, charge 0; SMILES OO
- NH4(+) [ammonium]: CHEBI:28938; formula H4N, charge 1; SMILES [NH4+]
Reaction SMILES (left to right): [NH3+][C@@H](CC1=CNC2=C1C=CC=C2)C(=O)[O-].O=O.[H]O[H]>>O=C([O-])C(=O)CC1=CNC2=C1C=CC=C2.[H]OO[H].[H][N+]([H])([H])[H]
Status: approved, chemically balanced.
Gene Ontology function: GO:0001716 L-amino-acid oxidase activity
Cross-references: KEGG R00677
Specific form of: an L-alpha-amino acid + O2 + H2O = a 2-oxocarboxylate + H2O2 + NH4(+) (RHEA:13781)

Enzymes curated in Swiss-Prot (25 proteins, 21 organisms):
- Bothrops atrox (Barba amarilla) (Fer-de-lance): L-amino-acid oxidase (P0CC17; experimental; PMID:18804547)
- Bothrops jararaca (Jararaca) (Bothrops jajaraca): L-amino-acid oxidase (P0DI88; experimental; PMID:18346051, PMID:19101583)
- Bothrops jararacussu (Jararacussu): L-amino-acid oxidase BjussuLAAO-II (P0DV78; by similarity); L-amino-acid oxidase BjussuLAAO-I (Q6TGQ9; experimental; PMID:22490662)
- Bothrops leucurus (Whitetail lancehead): L-amino-acid oxidase (P0DI89; experimental; PMID:21539897)
- Bothrops moojeni (Lance-headed viper) (Caissaca): L-amino-acid oxidase BmooLAAO-I (Q6TGQ8; experimental; PMID:17320169)
- Bothrops pirajai (Piraja's lancehead): L-amino-acid oxidase (P0C2D1; experimental; PMID:16809041)
- Bungarus fasciatus (Banded krait) (Pseudoboa fasciata): L-amino-acid oxidase (A8QL52; experimental; PMID:19393676)
- Calloselasma rhodostoma (Malayan pit viper) (Agkistrodon rhodostoma): L-amino-acid oxidase (P81382; experimental; PMID:8080286)
- Cerastes cerastes (Horned desert viper): L-amino acid oxidase (P0DQH9; experimental; PMID:30647580); L-amino acid oxidase (X2JCV5; experimental; PMID:25009089)
- Crotalus durissus terrificus (South American rattlesnake): L-amino acid oxidase bordonein-L (C0HJE7; experimental; PMID:31078582)
- Daboia russelii (Russel's viper) (Vipera russelii): L-amino-acid oxidase (G8XQX1; experimental; PMID:21802487); L-amino-acid oxidase L2 (P0DI90; experimental; PMID:18384385); L-amino-acid oxidase L1 (P86535; experimental; PMID:18384385)
- Homo sapiens (Human): IL4I1, L-amino-acid oxidase (Q96RQ9; physiological direction left-to-right; experimental; PMID:17356132, PMID:25767141, PMID:32818467, PMID:32866000)
- Lachesis muta (South American bushmaster): L-amino acid oxidase Lm29 (J7H670; experimental; PMID:22963728)
- Macrovipera lebetinus (Levantine viper) (Vipera lebetina): L-amino-acid oxidase (P81375; experimental; PMID:16828829)
- Micrurus mipartitus (Red-tailed coral snake): L-amino acid oxidase (A0A2U8QPE6; experimental; PMID:29900074)
- Naja kaouthia (Monocled cobra) (Naja siamensis): L-amino-acid oxidase (P0C2D4; experimental; PMID:1612186)
- Naja oxiana (Central Asian cobra) (Oxus cobra): L-amino-acid oxidase (P0DI91; experimental; PMID:18294891)
- Ophiophagus hannah (King cobra) (Naja hannah): L-amino-acid oxidase (P81383; experimental; PMID:2044840)
- Vipera berus berus (Common viper): L-amino-acid oxidase (P0C2D7; experimental; PMID:16574513)
- Mus musculus (Mouse): Il4i1, L-amino-acid oxidase (O09046; physiological direction left-to-right; by similarity)
- Mus spretus (Western Mediterranean mouse) (Mus musculus spretus): Il4i1, L-amino-acid oxidase (O08615; physiological direction left-to-right; by similarity)

Literature: PMID:24738050, PMID:18504575, PMID:22490662
